Receptor: SLC6A11
Organism: Homo sapiens
Protein name: Sodium- and chloride-dependent GABA transporter 3

Ligands in cell-cell communication lists:
1. gamma-Aminobutyric acid: listed by MEBOCOST; metabolite transporter